Organism: Chlorobium phaeovibrioides (strain DSM 265 / 1930) (Prosthecochloris vibrioformis (strain DSM 265))

Sub-pathway: phosphatidylethanolamine from CDP-diacylglycerol
Step 2 of 2: Phosphatidylserine decarboxylase proenzyme, gene psd (Cvib_1400), UniProt A4SG02, EC 4.1.1.65
  a 1,2-diacyl-sn-glycero-3-phospho-L-serine + H(+) = a 1,2-diacyl-sn-glycero-3-phosphoethanolamine + CO2 [RHEA:20828]
  Cofactors: pyruvate
  Location: Cell membrane; Peripheral membrane protein
  Function: Catalyzes the formation of phosphatidylethanolamine (PtdEtn) from phosphatidylserine (PtdSer).
  Evidence for the pathway: by sequence model

Pathway: phosphatidylethanolamine biosynthesis (phospholipid metabolism) in Chlorobium phaeovibrioides (strain DSM 265 / 1930) (Prosthecochloris vibrioformis (strain DSM 265)).
